Regulon: TunR regulon
Organism: Desulfomicrobium baculatum DSM 4028
Source: RegPrecise 3
Regulator type: Transcription factor
Regulation mode: activator
Size: 4 genes in 3 operons
Method: comparative genomics reconstruction; positions are relative to the first gene's start codon
Biological process: Tungsten homeostasis; Molybdenum homeostasis
Effector: Molybdate; Tungsten
Regulator family: TunR
Regulator locus tag: Dbac_1580
Regulog: TunR - Desulfovibrionales

Regulated operons:
Operon TunR
  Site: TGGTCACGCACGCATGATAAAGCGTGACTG at -112 (score 6.1)
  TunR (Dbac_1580): XerD family transcriptional regulator
Operon modA
  Site: CAGTCACGCTTTATCATGCGTGCGTGACCA at -90 (score 6.1)
  modA (Dbac_1581): Molybdenum ABC transporter, periplasmic molybdenum-binding protein ModA (TC 3.A.1.8.1)
Operon modB-modC
  Site: CGGTCACGCTTTTCCGCGCTACCGTGACCG at -179 (score 6.6)
  modB (Dbac_1578): Molybdenum transport system permease protein ModB (TC 3.A.1.8.1)
  modC (Dbac_1579): Molybdenum transport ATP-binding protein ModC (TC 3.A.1.8.1)
